gjd2a (ZFIN:ZDB-GENE-111020-17)
GO-CAM causal activity model. Organism: Danio rerio.

Annotated activities:
- ZDB-GENE-111020-17 acts causally upstream of or within synapse assembly [PMID 25867848]
Other statements:
- ZDB-GENE-111020-17 (located in asymmetric synapse) [PMID 28530549]
- ZDB-GENE-111020-17 (located in presynaptic membrane) [PMID 28530549]